Pyridoxine 5'-phosphate biosynthesis in Prochlorococcus marinus (strain MIT 9211)

Class: Cofactor biosynthesis

Sub-pathway: pyridoxine 5'-phosphate from D-erythrose 4-phosphate
Step 5 of 5: Pyridoxine 5'-phosphate synthase, gene pdxJ (P9211_10801), UniProt A9BAZ9, EC 2.6.99.2
  3-amino-2-oxopropyl phosphate + 1-deoxy-D-xylulose 5-phosphate = pyridoxine 5'-phosphate + phosphate + 2 H2O + H(+) [RHEA:15265]
  Location: Cytoplasm
  Evidence for the pathway: by sequence model
